Reaction: 10 UDP + Dolichyl beta-D-glucosyl phosphate, human uterine homolog = Dolichol phosphate, human uterine homolog + 10 UDP-alpha-D-glucose
Not balanced or not checked.
Compounds:
- UDP (MNXM1102128; chebi:58223), C9H11N2O12P2, charge -3, SMILES O=C1C=CN([C@@H]2O[C@H](COP(=O)([O-])OP(=O)([O-])[O-])[C@@H](O)[C@H]2O)C(=O)N1
- Dolichyl beta-D-glucosyl phosphate, human uterine homolog (MNXM1103973; biggM:dolglcp_U), C31H55O9P, charge 0, SMILES CC(C)=CCC/C(C)=C/CC/C(C)=C/CC/C(C)=C\CCC(C)CCOP(=O)(O)O[C@@H]1O[C@H](CO)[C@@H](O)[C@H](O)[C@H]1O
- Dolichol phosphate, human uterine homolog (MNXM1107956; biggM:dolp_U), C25H43O4P, charge -2, SMILES CC(C)=CCC/C(C)=C/CC/C(C)=C/CC/C(C)=C\CCC(C)CCOP(=O)([O-])[O-]
- UDP-alpha-D-glucose (MNXM1364019; chebi:58885), C15H22N2O17P2, charge -2, SMILES O=C1C=CN([C@@H]2O[C@H](COP(=O)([O-])OP(=O)([O-])O[C@H]3O[C@H](CO)[C@@H](O)[C@H](O)[C@H]3O)[C@@H](O)[C@H]2O)C(=O)N1

The same reaction in each source database:
- BiGG: UDP C9H11N2O12P2 + 0.1 Dolichyl beta-D-glucosyl phosphate, human uterine homolog = UDPglucose + 0.1 Dolichol phosphate, human uterine homolog

Names: UDPglucose:dolichyl-phosphate beta-D-glucosyltransferase (uterus)

Source identifiers: BiGG UDPDOLPT_U
MetaNetX MNXR143425
